KMT2A: pathway-derived functional interactions
Reactome functional interaction network. Organism: Homo sapiens.

- KMT2A acts on and is inhibited (-) by [activation, inhibition] BHLHE40, CIPC, CREM, HDAC1, PRMT6, SIK1, SIN3A.
- KMT2A is acted on by [catalysis] TASP1.
- KMT2A is acted on by [expression control] ATF3, FOS.
- KMT2A is functionally linked, without direction, to [same complex, shared input] AKAP8L, ASH2L, CREBBP, CRY1, CRY2, CSNK1D, CSNK1E, DPY30, EP300, GATA1, HCFC1, HCFC2, KAT2B, MEN1, NPAS2, PER1, PER2, PER3, PRMT1, PSIP1, RBBP5, WDR5, ZFPM1.
- KMT2A is functionally linked, without direction, to [same reaction] CREB1, CRTC1, RBM4, TFEB.
- KMT2A is inhibited by (-) [inhibition, same complex, same reaction, shared input] H3-3A, H3C1, H3C15, H4C1.
- KMT2A is inhibited by (-) [inhibition, same complex, shared input] BMAL1, CBFB, CLOCK, RUNX1.